Pathway figure: GDF11 signaling in human liver cancer
Paper: GDF11/BMP11 as a novel tumor marker for liver cancer. Yong-Hui Zhang, et al. Exp Ther Med. 2018 Apr;15(4):3495-3500. PMC5841059, F4
Candidate Homo sapiens genes, from OCR of the figure and alias matching: SMAD3, TGFBR1, ACVR1B, SMAD1, SMAD4, SMAD2, SMAD5, SMAD7, ACVR2B, SMAD6, ACVR1C, GDF11, SMAD9

Caption: Schematic of GDF11 signaling in human liver cancer. GDF11 first binds to ActRIIB to recruit the type I ALK receptors ALK4, ALK5 and ALK7. The downstream pathways of GDF11 binding to its receptors include Smad and non-Smad pathways. The Smad pathway is the canonical signaling for transforming growth factor-β superfamily members. GDF11 first activates receptor Smads, including Smad2/3 and Smad1/5/8 signals. After phosphorylation, the receptor Smads are released from the receptor and recruit the common Smad4 to form a complex, which then migrates into the nucleus and activates the transcription of specific target genes that have a role in liver cancer. GDF11, growth differentiation factor 11; p, phosphate; ActRIIB, activin receptor type IIB; ALK, activin receptor-like kinase.
